Drug: Tovorafenib (USAN/INN)
KEGG drug D12291
Also called: Ojemda (TN)

## Properties
* Formula: C17H12Cl2F3N7O2S
* Exact mass: 505.0102
* Mol weight: 506.29

## Efficacy
* Antineoplastic, pan-RAF inhibitor

## Diseases
* Pediatric low-grade glioma (BRAF fusion or BRAF rearrangement, or BRAF V600 mutation positive)

## Targets
* BRAF* [HSA_VAR:673v1 673v2]
* RAF1

## Pathways of the targets
* MAPK signaling pathway (hsa04010)
* FoxO signaling pathway (hsa04068)
* Pathways in cancer (hsa05200)
* Glioma (hsa05214)

## Networks
* Glioma (nt06273)

## Classification
* Anatomical Therapeutic Chemical (ATC) classification > L ANTINEOPLASTIC AND IMMUNOMODULATING AGENTS > L01 ANTINEOPLASTIC AGENTS > L01E PROTEIN KINASE INHIBITORS > L01EC B-Raf serine-threonine kinase (BRAF) inhibitors > L01EC04 Tovorafenib
* USP drug classification > Antineoplastics > Molecular Target Inhibitors > Multitargeted Kinase Inhibitors, BRAF > Tovorafenib
* Target-based classification of drugs > Protein kinases > Serine/threonine kinases > TKL group > BRAF* [HSA_VAR:673v1 673v2]
* Target-based classification of drugs > Protein kinases > Serine/threonine kinases > TKL group > RAF1
* New drug approvals in the USA [br08319.html] > New molecular entities and new therapeutic biological products
* New drug approvals in the USA, Europe and Japan [br08328.html] > Approval dates by FDA, EMA and PMDA
* Pharmacogenomic biomarkers [br08341.html] > Somatic variations in targeted cancer therapies

## Comment
* ATC code: L01EC04
* Product: D12291<US>

## Cross-references
* CAS: 1096708-71-2
* PubChem: 497620704
* PDB-CCD: QOP[PDBj]
